TyrR2 regulon
Idiomarina loihiensis L2TR, RegPrecise 3

Biological process: Tyrosine degradation; Aromatic amino acid metabolism
Effector: Tyrosine; Phenylalanine
Regulator family: TyrR
Regulator locus tag: IL0723
Regulog: TyrR2 - Alteromonadales
Regulator type: Transcription factor
Regulation mode: activator (repressor)
Size: 8 genes in 2 operons
Method: comparative genomics reconstruction; positions are relative to the first gene's start codon

Regulated operons:
Operon mdeA-phhA-phhB-tyrR2
  Site: GTGGAAAACTAGCGTTACAG at -119 (score 5.2)
  mdeA (IL0726): Methionine gamma-lyase (EC 4.4.1.11)
  phhA (IL0725): Phenylalanine-4-hydroxylase (EC 1.14.16.1)
  phhB (IL0724): Pterin-4-alpha-carbinolamine dehydratase (EC 4.2.1.96)
  tyrR2 (IL0723): Tyrosine and phenylalanine degradation transcriptional activator, TyrR family
Operon hpd-hmgA-hmgC-hmgB
  Sites: TTGTAACAAAAGCTTTACAA at -188 (score 5.5); CTGTACATTAAACTTTACGT at -128 (score 4.9)
  hpd (IL0722): 4-hydroxyphenylpyruvate dioxygenase (EC 1.13.11.27)
  hmgA (IL0721): Homogentisate 1,2-dioxygenase (EC 1.13.11.5)
  hmgC (IL0720): Fumarylacetoacetase (EC 3.7.1.2)
  hmgB (IL0719): Maleylacetoacetate isomerase (EC 5.2.1.2)
